GINsim logical model, repository saran-pankaew/autophagy: Atg_stress_v10 (part 2 of 2)

- Mitoch permeability: symbol MOMP; levels 0-1. Bax [1,max] ; positive "Apoptosis Regulation at the Mitochondrial Outer Membrane" PMID : 24453042 "BH3-only proteins: a 20-year stock-take" PMID: 25565426  cMyc [1,max] ; positive Fact : cMyc seems to induce the release of Cyt_c through MOMP in a Bid dependent manner. "Self-consumption: the interplay of autophagy and apoptosis" PMID : 24401948  PARKIN [1,max] ; negative VPS34 [1,max] ; negative Ulk_C [1,max] ; negative LC3-II [1,max] ; negative Fact : PARKIN target the defective mitochondry for mitophagy, hence removing it for the cytoplasm. "Self-consumption: the interplay of autophagy and ap
- Cytochrome C: symbol Cyt_C; levels 0-1. MOMP [1,max] ; positive "Apoptosis Regulation at the Mitochondrial Outer Membrane" PMID : 24453042
- Caspase 9/APAF1 complexe: symbol Caspase9_APAF1_C; levels 0-1. Cyt_C [1,max] ; positive "Caspases: a molecular switch node in the crosstalk between autophagy and apoptosis." PMID : 25285039
- Caspase3/6/7 complexe: symbol Caspase_3_6_7_C; levels 0-1. Caspase9_APAF1_C [1,max] ; positive "Caspases: a molecular switch node in the crosstalk between autophagy and apoptosis." PMID : 25285039
- BIM: symbol BCL2L11; levels 0-1. BCL2L11  JNK [1,max] ; negative Fact : Phopshorilation by JNK prevent the interaction of BIM with BCN1 "Self-consumption: the interplay of autophagy and apoptosis" PMID : 24401948  NFkappaB [1,max] ; negative Fact : downregulation of transcription by NFkappaB "Regulation of autophagy by stress-responsive transcription factors" PMID : 23726895  "The impact of the endoplasmic reticulum protein-folding environment on cancer development" PMID: 25145482 "Mechanisms of ER Stress-Mediated Mitochondrial Membrane Permeabilization" PMID: 20169117
- JNK: symbol MAPK8; levels 0-1. PKD [1,max] ; positive Fact : PKD phosphorilate JNK, activating its pathways. Organism : HEK293 Confidence : 8/10 "DAP kinase regulates JNK signaling by binding and activating protein kinase D under oxidative stress" PMID : 17703233  SQSTM1 [1,max] ; negative Fact : SQSTM1 interact and inhibit MAPK8 (JNK) through its PB1 domain "p62: a versatile multitasker takes on cancer" PMID : 22424619  JIP [1,max] ; positive Kinesin-1 [1,max] ; positive Fact : JIP and Kinesin-1 are activated when Tubulin is hyperacetilated during starvation, allowing them to activated JNK, notably its activity of direupti
- 14-3-3: symbol YWHAB; levels 0-1
- PINK1: levels 0-1. PINK1   MOMP [1,max] ; positive Fact : Dissipation of the ΔΨm caused by MOMP leads to the accumulation of PINK1 (wich is not degraded anymore) on the mytochondry membrane. "Self-consumption: the interplay of autophagy and apoptosis" PMID : 24401948
- PARKIN: symbol PARK2; levels 0-1. PARK2   PINK1 [1,max] ; positive Fact : PARKIN is recruited and phosphorilated by PINK1 "Self-consumption: the interplay of autophagy and apoptosis" PMID : 24401948
- Caspase 8: symbol CASP8; levels 0-1. CASP8   TNF_R_or_DR [1,max] ; positive FLIP [1,max] ; negative Fact : CASP8 is activated be TNF receptors or Death receptors. This activation is competitively inhibited by FLIP activation. "Self-consumption: the interplay of autophagy and apoptosis" PMID : 24401948 "Caspases: a molecular switch node in the crosstalk between autophagy and apoptosis." PMID : 25285039
- DAPK: symbol DAPK1; levels 0-1. DAPK1  ERK [1,max] ; positive Fact : Phosphorilation of DAPK at Ser 735 by ERK increase its catalitic activity. "The Beclin 1 network regulates autophagy and apoptosis" PMID : 21311563  TP53_nuc [1,max] ; positive Fact : Transcription activation of DAPK1 by TP53 "Regulation of autophagy by stress-responsive transcription factors" PMID : 23726895  Ca_cyto [1,max] ; positive Fact : cytosolic calcium can activate DAPK1 "Calcium homeostasis and ER stress in control of autophagy in cancer cells" PMID: 25821797
- ERK_cytosolique: symbol MAP3K; levels 0-1. MAP3K  MAP2K1 [1,max] ; positive Fact : Post-translationnal activation "A Non-canonical MEK_ERK Signaling Pathway Regulates Autophagy via Regulating Beclin 1" PMID : 19520853
- PKD: symbol PRKD1; levels 0-1. PRKD1    DAPK [1,max] ; positive Fact : DAPK phosphorilate PKD, wich increase its kinase activity toward JNK Organism : HEK293 Confidence : 8/10 "DAP kinase regulates JNK signaling by binding and activating protein kinase D under oxidative stress" PMID : 17703233
- MEK: symbol MAP2K1; levels 0-1. PRKA [1,max] ; positive Fact : MAP2K1 (MEK) is a downstream target of PRKA under starvation condition "A Non-canonical MEK_ERK Signaling Pathway Regulates Autophagy via Regulating Beclin 1" PMID : 19520853  RAF [1,max] ; positive Fact : This is a canonical pathway of MAP2K activation. "RAS Interaction with PI3K: More Than Just Another Effector Pathway" PMID : 21779497
- Lysosome production: symbol Lysosome_prod; levels 0-1. TFEB [1,max] ; positive Fact : TFEB activate the transcription of various genes implicated in the production of lysosomes "A Non-canonical MEK_ERK Signaling Pathway Regulates Autophagy via Regulating Beclin 1" PMID : 19520853
- BCL2: levels 0-1. Keap1 [1,max] ; negative Fact : Keap1 et Bcl-2 coprécipite (vice versa). Interaction avec le domaine BH2 de Bcl-2. Cela entraine l'ubiquitination et la degradation de Bcl-2. Correlation inverse entre l'expression proteique de Keap1 et Bcl-2. Anti-oxidant TBHQ disrupt this interaction. Personnal comment : Strong methodology Confidence : 9/10 "INrf2 (Keap1) targets Bcl-2 degradation and controls cellular apoptosis" PMID : 20865015   MAPK8 [1,max] ; negative Fact : MAPK8 (JNK) both prevent the interaction of BCL2 with BECN1 and prevent its antiapoptotic action "Self-consumption: the interplay of
- H2O2: levels 0-1. "The IP3 receptor–mitochondria connection in apoptosis and autophagy" PMID: 21146562
- MTOR_C2: levels 0-1. TSC2 [1,max] ; positive "The PTEN–PI3K pathway of feedbacks and cross-talks" PMID : 18794886
- BID: levels 0-1. CASP8 [1,max] ; positive Fact : BID is cleaved by caspase 8, and its cleaved form can activate MOMP through BAX and BAK. "Fractional killing arises from cell‐to‐cell variability in overcoming a caspase activity threshold" PMID: 25953765
- FLIP: levels 0-1. "Caspases: a molecular switch node in the crosstalk between autophagy and apoptosis." PMID : 25285039
- RAS: levels 0-1. SOS [1,max] ; positive Fact : RAS is activated by SOS, following RTKs activation. "RAS Interaction with PI3K: More Than Just Another Effector Pathway" PMID : 21779497
- RAF: levels 0-1. RAS [1,max] ; positive Fact : Activated RAS activates RAF "RAS Interaction with PI3K: More Than Just Another Effector Pathway" PMID : 21779497
- SOS: levels 0-1. GRB2 [1,max] ; positive Fact : when GRB2 is bound to RTK, it activates SOS. "RAS Interaction with PI3K: More Than Just Another Effector Pathway" PMID : 21779497
- GRB2: levels 0-1. RTK [1,max] ; positive Fact : Ligand bound RTK bind GRB2 "RAS Interaction with PI3K: More Than Just Another Effector Pathway" PMID : 21779497
- GAB: levels 0-1. GRB2 [1,max] ; positive Fact : When GRB2 is bound to RTK, it can bind GAB. "RAS Interaction with PI3K: More Than Just Another Effector Pathway" PMID : 21779497
- EGFR: levels 0-1. Growth_factor [1,max] ; positive Fact: Receptor Tyrosine Kinases are activated by binding of growth factors "RAS Interaction with PI3K: More Than Just Another Effector Pathway" PMID : 21779497
- Insuline: levels 0-1; fixed
- JIP: levels 0-1. Tubulin [1,max] ; positive Fact : Tubulin hyperacitaltion is required for the activity of JIP toward JNK "Starvation-induced Hyperacetylation of Tubulin Is Required for the Stimulation of Autophagy by Nutrient Deprivation" PMID: 20484055
- Kinesin_1: levels 0-1. Tubulin [1,max] ; positive Fact : Tubulin acetilation is required for kinesin-1 to bind MAPK8 and activate it. "Starvation-induced Hyperacetylation of Tubulin Is Required for the Stimulation of Autophagy by Nutrient Deprivation" PMID: 20484055
- Tubulin: levels 0-1. AA_Starvation [1,max] ; positive Fact : During starvation, Tubulin is hyperacetylated, changing its conformation and modulating its protein environement. "Starvation-induced Hyperacetylation of Tubulin Is Required for the Stimulation of Autophagy by Nutrient Deprivation" PMID: 20484055
- WIPI-1: symbol WIPI_1; levels 0-1. PI3P [1,max] ; positive Fact : WIPI-1 bind to PI3P produced by PIK3C3 and participate in autophagosome formation. "Calcium-permeable ion channels in control of autophagy and cancer." PMID: 24106480
- SP1: levels 0-1. mRNA_SP1 [1,max] ; positive "Sp1 is involved in H2O2-induced PUMA gene expression and apoptosis in colorectal cancer cells" PMID: 18811981 "Sp1 and p73 activate PUMA following serum starvation" PMID: 18579560
- mRNA_BBC3: levels 0-1. SP1 [1,max] ; positive Fact : SP1 and BBC3 seems to mediate apoptosis when ROS levels are high. SP1 is a transcription factor of BBC3. MRNA_BBC3 increase when H2O2 level is high, and silencing of SP1 suppress this effect. "Sp1 is involved in H2O2-induced PUMA gene expression and apoptosis in colorectal cancer cells" PMID: 18811981 "Sp1 and p73 activate PUMA following serum starvation" PMID: 18579560
- ER_stress: levels 0-1. Glucose_starv [1,max] ; positive O_stress [1,max] ; positive  AA_Starvation [1,max] ; positive Fact : During AA starv, UPR is triggered "ATF4-dependent transcription mediates signaling of amino acid limitation." PMID: 19800252
- Glucose_starvation: symbol Glucose_starv; levels 0-1; fixed
- Ca_cyto: levels 0-1. ER_stress [1,max] ; positive Fact : During ER_stress, Calcium is released in the cytosole, wich activate CAMKKB and DAPK1 "Calcium homeostasis and ER stress in control of autophagy in cancer cells" PMID: 25821797
- CAMKKB: levels 0-1. Ca_cyto [1,max] ; positive Fact : cytosolic Calcium can activate CAMMKB, wich activates PRKA "Calcium homeostasis and ER stress in control of autophagy in cancer cells" PMID: 25821797
- IRE1: levels 0-1. ER_stress [1,max] ; positive Fact : IRE1 is activated by ER_stress "Calcium homeostasis and ER stress in control of autophagy in cancer cells" PMID: 25821797
- IP3R: levels 0-1. ER_stress [1,max] ; positive Fact : During ER-stre, IP3R is placed in front of VDAC mitochondrial channels, hence they transfer Calcium to the mitochondria. They also release some calcium in the cytoplasm. "The IP3 receptor–mitochondria connection in apoptosis and autophagy" PMID: 21146562
- IP3R in phase with VDAC: symbol IP3R_VDAC; levels 0-1. IP3R [1,max] ; positive Fact : when the VDAC and IP3R at in front of each other and IP3R is activated, Ca is transfered to the mitochondria "The IP3 receptor–mitochondria connection in apoptosis and autophagy" PMID: 21146562
- Mitochondrial_overcharge: symbol Mito_overcharge; levels 0-1. IP3R_VDAC [1,max] ; positive Fact : Transfer of Ca in the mitochondria through IP3R and VDAC overactivate mitochondria, thus gradually damaging it and producing ROS. "The IP3 receptor–mitochondria connection in apoptosis and autophagy" PMID: 21146562
- mRNA_CHOP: levels 0-1. ATF4 [1,max] ; positive Fact : CHOP transcription is increased during ER stress, because of ATF4 transcription factor. "The impact of the endoplasmic reticulum protein-folding environment on cancer development" PMID: 25145482 "Mechanisms of ER Stress-Mediated Mitochondrial Membrane Permeabilization" PMID: 20169117
- CHOP: levels 0-1. mRNA_CHOP [1,max] ; positive Fact : when chop is activated, it can induce the transcription of BCL2L11 "Mechanisms of ER Stress-Mediated Mitochondrial Membrane Permeabilization" PMID: 20169117 "The impact of the endoplasmic reticulum protein-folding environment on cancer development" PMID: 25145482
- mRNA_BCL2: levels 0-1
- mRNA_BCL2L11: levels 0-1. "Mechanisms of ER Stress-Mediated Mitochondrial Membrane Permeabilization" PMID: 20169117 "The impact of the endoplasmic reticulum protein-folding environment on cancer development" PMID: 25145482
- CHOP_sustained: levels 0-1. CHOP [1,max] ; positive Fact: during prolonged ER stress, it seems that the sustained activity of CHOP allow BCL2L11 to escpae from its inhibition (notably MAPK8) "Mechanisms of ER Stress-Mediated Mitochondrial Membrane Permeabilization" PMID: 20169117 "The impact of the endoplasmic reticulum protein-folding environment on cancer development" PMID: 25145482
- ROMO1: levels 0-1
- mRNA_ROMO1: levels 0-1
- mRNA_ATF4: levels 0-1. EIF2AK3 [1,max] ; positive Fact : During UPR, ATF4 expression is induced by PERK (and also by GCN2). "ATF4-dependent transcription mediates signaling of amino acid limitation." PMID: 19800252
- ATF4: levels 0-1
- mRNA_SP1: levels 0-1. H2O2 [1,max] ; positive Fact : SP1 mRNA level increase when H202 levels are high. "Sp1 is involved in H2O2-induced PUMA gene expression and apoptosis in colorectal cancer cells" PMID: 18811981 "Sp1 and p73 activate PUMA following serum starvation" PMID: 18579560
- SP1_sustained: levels 0-1

Logical rules
- Apoptosis: level 1 if Caspase_3_6_7_C; otherwise 0
   inputs: Caspase3/6/7 complexe (activates)
- Proliferation: level 1 if EIF4E and Cell_cycle; otherwise 0
   inputs: Cell_cycle (activates), eIF4E (activates)
- Nrf2: level 1 if not KEAP1 or not GSK3A or EIF2AK3; otherwise 0
   inputs: Keap1 (inhibits), PERK (activates), GSK-3 (inhibits)
- Keap1: otherwise 0
   inputs: H2O2 (inhibits), p21_CDKN1A_waf1 (inhibits), O_stress (inhibits)
- GSK-3: level 1 if not AKT1 and not RPS6KB1; otherwise 0
   inputs: S6K (inhibits), Akt (inhibits)
- Nqo1: otherwise 0
   inputs: Nrf2 (activates)
- LKB1: level 1 if ATM; otherwise 0
   inputs: ATM (activates)
- p38_alpha: level 1 if STK11; otherwise 0
   inputs: LKB1 (activates)
- ATM: level 1 if O_stress; otherwise 0
   inputs: O_stress (activates)
- Ulk_Complexe: level 1 if ATG13 and ULK1 and RB1CC1 and TRAF6; otherwise 0
   inputs: Atg13 (activates), FIP200 (activates), Ulk1 (activates), TRAF6 (activates)
- p53_nuclear: level 1 if NQO1 and not MDM2 and not FOXO; otherwise 0
   inputs: FOXO (inhibits), Mdm2 (inhibits), Nqo1 (activates)
- FOXO: level 1 if not AKT1 and O_stress and not MAPK8; otherwise 0
   inputs: Akt (inhibits), JNK (inhibits), O_stress (activates)
- mTor_C1: level 1 if RPTOR and RHEB and not FKBP8; otherwise 0
   inputs: Raptor (activates), FKBP38 (inhibits), Rheb (activates)
- Atg13: level 1 if not MTOR; otherwise 0
   inputs: mTor_C1 (inhibits)
- FIP200: level 1 if not TP53_cyto; otherwise 0
   inputs: p53_cyto (inhibits)
- p53_cyto: level 1 if NQO1 and not MDM2 and FOXO and not AA_Starvation; otherwise 0
   inputs: FOXO (activates), Mdm2 (inhibits), Nqo1 (activates), AA_Starvation (inhibits)
- Ulk1: level 1 if PRKA and not MTOR; otherwise 0
   inputs: mTor_C1 (inhibits), AMPK (activates)
- AMPK: level 1 if STK11 or CAMKKB or AA_Starvation or not Growth_factor; otherwise 0
   inputs: Growth_factor (activates), LKB1 (activates), CAMKKB (activates), Ulk1 (inhibits), AA_Starvation (activates)
- PERK: level 1 if ER_stress; otherwise 0
   inputs: cMyc (activates), ER_stress (activates)
- Raptor: level 1 if not PRKA and RRAGA; otherwise 0
   inputs: RagA_and_B (activates), AMPK (inhibits)
- TSC2_C: level 1 if PRKA and not AKT1; otherwise 0
   inputs: Akt (inhibits), AMPK (activates)
- AMBRA1: level 1 if ULK1 and not MTOR and not Caspase_3_6_7_C; otherwise 0
   inputs: mTor_C1 (inhibits), Caspase3/6/7 complexe (inhibits), Ulk1 (activates)
- Mdm2: level 1 if AKT1 and not ATM; otherwise 0
   inputs: ATM (inhibits), Nrf2 (activates), Akt (activates)
- Bcl2_BECN1_complexe: level 1 if not MAP3K and not MAPK8 and not DAPK1 and BECN1 and BCL2 and not BBC3; otherwise 0
   inputs: ERK_cytosolique (inhibits), BCL2 (activates), DAPK (inhibits), Beclin1 (activates), JNK (inhibits), Puma (inhibits)
- Beclin1: level 1 if not BCL2_BECN1_C and Ulk_C and AMBRA1 and TRAF6 and not BCL2L11 and not Caspase_3_6_7_C and not YWHAB; otherwise 0
   inputs: BIM (inhibits), Caspase3/6/7 complexe (inhibits), Bcl2_BECN1_complexe (inhibits), Ulk_Complexe (activates), AMBRA1 (activates), 14-3-3 (inhibits), TRAF6 (activates)
- Akt: level 1 if (PIK3CA and not PPP2R) or (MTOR_C2 and PIK3CA); otherwise 0
   inputs: PI3K_C1 (activates), MTOR_C2 (activates), PP2A (inhibits)
- PI3K_C1: level 1 if not PTEN and not IKBKB and (PDGFRA or IRS1 or EGFR or GAB or RAS); otherwise 0
   inputs: PDGFRA_and_B (activates), EGFR (activates), IRS1 (activates), IKBKB (inhibits), RAS (activates), PTEN (inhibits), GAB (activates)
- RagA_and_B: level 1 if not AA_Starvation or Autop_digestion; otherwise 0
   inputs: Autop_digestion (activates), AA_Starvation (inhibits)
- Atg14L: level 1 if BECN1; otherwise 0
   inputs: Beclin1 (activates)
- VPS34: level 1 if BECN1 and (ATG14 or UVRAG); otherwise 0
   inputs: Beclin1 (activates), Atg14L (activates), UVRAG_Free (activates)
- Rab7: level 1 if UVRAG and MON1A; otherwise 0
   inputs: Mon1_Ccz1_C (activates), UVRAG_Free (activates)
- UVRAG_Free: level 1 if PIK3C3; otherwise 0
   inputs: VPS34 (activates)
- PI3P: level 1 if PIK3C3; otherwise 0
   inputs: VPS34 (activates)
- LC3-II: level 1 if ATG3; otherwise 0
   inputs: Atg3 (activates)
- Atg3: level 1 if Atg16L_Atg5_Atg12; otherwise 0
   inputs: Atg16L_Atg5_Atg12 (activates)
- S6K: level 1 if MTOR; otherwise 0
   inputs: mTor_C1 (activates)
- IRS1: level 1 if not RPS6KB1 and Insuline; otherwise 0
   inputs: S6K (inhibits), Insuline (activates)
- PTEN: level 1 if ROCK and not NEDD4; otherwise 0
   inputs: ROCK (activates), NEDD4-1 (inhibits)
- Autophago_synthesis: level 1 if MAP1LC3A_II and WIPI_1; otherwise 0
   inputs: WIPI-1 (activates), LC3-II (activates)
- Autophagosome_maturation: level 1 if RAB7A and Atphgo_form; otherwise 0
   inputs: Rab7 (activates), Autophago_synthesis (activates)
- Rheb: level 1 if not TSC2; otherwise 0
   inputs: TSC2_C (inhibits)
- FKBP38: level 1 if not RHEB; otherwise 0
   inputs: Rheb (inhibits)
- PP2A: level 1 if FOXO; otherwise 0
   inputs: FOXO (activates)
- PDGFRA_and_B: level 1 if not MTOR; otherwise 0
   inputs: mTor_C1 (inhibits)
- eIF4E: level 1 if not EIF4EBP1; otherwise 0
   inputs: 4E-BP1 (inhibits)
- RhoA: level 1 if not PIK3CA; otherwise 0
   inputs: PI3K_C1 (inhibits)
- ROCK: level 1 if RHOA; otherwise 0
   inputs: RhoA (activates)
- NEDD4-1: level 1 if PIK3CA; otherwise 0
   inputs: PI3K_C1 (activates)
- 4E-BP1: level 1 if not MTOR; otherwise 0
   inputs: mTor_C1 (inhibits)
- TRAF6: level 1 if AMBRA1; otherwise 0
   inputs: AMBRA1 (activates)
- TFEB: level 1 if not MTOR and not MAP3K; otherwise 0
   inputs: ERK_cytosolique (inhibits), mTor_C1 (inhibits)
- cMyc: level 1 if not AMBRA1 and not GSK3A and MAP3K; otherwise 0
   inputs: ERK_cytosolique (activates), AMBRA1 (inhibits), GSK-3 (inhibits)
- Mon1_Ccz1_C: level 1 if PI3P; otherwise 0
   inputs: PI3P (activates)
- Atg16L_Atg5_Atg12: level 1 if PI3P; otherwise 0
   inputs: PI3P (activates)
- NFκB: level 1 if not NFKBIA; otherwise 0
   inputs: IκB (inhibits)
- IKBKB: level 1 if TRAF6; otherwise 0
   inputs: TRAF6 (activates)
- IκB: level 1 if not IKBKB; otherwise 0
   inputs: IKBKB (inhibits)
- Autop_digestion: level 1 if Atphgo_mat; otherwise 0
   inputs: Autophagosome_maturation (activates)
- pRB: level 1 if p21; otherwise 0
   inputs: p21_CDKN1A_waf1 (activates)
- Cell_cycle: level 1 if not pRB; otherwise 0
   inputs: pRB (inhibits)
- Bax: level 1 if not BCL2 and (BID or BCL2L11 or BBC3); otherwise 0
   inputs: BIM (activates), BID (activates), BCL2 (inhibits), Puma (activates)
- Puma: level 1 if (mRNA_BBC3 and not Atphgo_mat) or (mRNA_BBC3 and SP1_sustained); otherwise 0
   inputs: Autophagosome_maturation (inhibits), SP1_sustained (activates), mRNA_BBC3 (activates)
- Mitoch permeability: level 1 if BAX and not (PARK2 and Atphgo_mat); otherwise 0
   inputs: Autophagosome_maturation (inhibits), Bax (activates), PARKIN (inhibits)
- Cytochrome C: level 1 if MOMP; otherwise 0
   inputs: Mitoch permeability (activates)
- Caspase 9/APAF1 complexe: level 1 if Cyt_C; otherwise 0
   inputs: Cytochrome C (activates)
- Caspase3/6/7 complexe: level 1 if Caspase9_APAF1_C or CASP8; otherwise 0
   inputs: Caspase 9/APAF1 complexe (activates), Caspase 8 (activates)
- BIM: level 1 if (mRNA_BCL2L11 and not MAPK8 and not Atphgo_mat) or (mRNA_BCL2L11 and CHOP_sustained); otherwise 0
   inputs: Autophagosome_maturation (inhibits), mRNA_BCL2L11 (activates), CHOP_sustained (activates), JNK (inhibits)
- JNK: level 1 if PRKD1 or (Kinesin_1 and JIP) or IRE1; otherwise 0
   inputs: JIP (activates), IRE1 (activates), Kinesin_1 (activates), PKD (activates)
- 14-3-3: level 1 if AKT1; otherwise 0
   inputs: Akt (activates)
- PINK1: level 1 if MOMP; otherwise 0
   inputs: Mitoch permeability (activates)
- PARKIN: level 1 if PINK1; otherwise 0
   inputs: PINK1 (activates)
- Caspase 8: level 1 if TNF_R_or_DR and not FLIP; otherwise 0
   inputs: FLIP (inhibits), TNF_receptor and trail receptor (activates)
- DAPK: level 1 if MAP3K or Ca_cyto; otherwise 0
   inputs: ERK_cytosolique (activates), Ca_cyto (activates)
- ERK_cytosolique: level 1 if MAP2K1; otherwise 0
   inputs: MEK (activates)
- PKD: level 1 if DAPK1; otherwise 0
   inputs: DAPK (activates)
- MEK: level 1 if PRKA or RAF; otherwise 0
   inputs: RAF (activates), AMPK (activates)
- Lysosome production: level 1 if TFEB; otherwise 0
   inputs: TFEB (activates)
- BCL2: level 1 if not KEAP1 and not MAPK8 and mRNA_BCL2; otherwise 0
   inputs: mRNA_BCL2 (activates), Keap1 (inhibits), JNK (inhibits)
- H2O2: level 1 if Mito_overcharge or ROMO1; otherwise 0
   inputs: ROMO1 (activates), Mitochondrial_overcharge (activates)
- MTOR_C2: level 1 if TSC2; otherwise 0
   inputs: TSC2_C (activates)
- BID: level 1 if CASP8; otherwise 0
   inputs: cMyc (activates), Caspase 8 (activates)
- FLIP: level 1 if TNF_R_or_DR; otherwise 0
   inputs: TNF_receptor and trail receptor (activates)
- RAS: level 1 if SOS; otherwise 0
   inputs: SOS (activates)
- RAF: level 1 if RAS; otherwise 0
   inputs: RAS (activates)
- SOS: level 1 if GRB2; otherwise 0
   inputs: GRB2 (activates)
- GRB2: level 1 if EGFR; otherwise 0
   inputs: EGFR (activates)
- GAB: level 1 if GRB2; otherwise 0
   inputs: GRB2 (activates)
- EGFR: level 1 if Growth_factor; otherwise 0
   inputs: Growth_factor (activates)
- JIP: level 1 if Tubulin; otherwise 0
   inputs: Tubulin (activates)
- Kinesin_1: level 1 if Tubulin; otherwise 0
   inputs: Tubulin (activates)
- Tubulin: level 1 if AA_Starvation; otherwise 0
   inputs: AA_Starvation (activates)
- WIPI-1: level 1 if PI3P; otherwise 0
   inputs: PI3P (activates)
- SP1: level 1 if mRNA_SP1; otherwise 0
   inputs: mRNA_SP1 (activates)
- mRNA_BBC3: level 1 if SP1 or CHOP_sustained; otherwise 0
   inputs: SP1 (activates), CHOP_sustained (activates)
- ER_stress: level 1 if O_stress or Glucose_starv or AA_Starvation; otherwise 0
   inputs: AA_Starvation (activates), Glucose_starvation (activates), O_stress (activates)
- Ca_cyto: level 1 if ER_stress; otherwise 0
   inputs: ER_stress (activates)
- CAMKKB: level 1 if Ca_cyto; otherwise 0
   inputs: Ca_cyto (activates)
- IRE1: level 1 if ER_stress; otherwise 0
   inputs: ER_stress (activates)
- IP3R: level 1 if ER_stress; otherwise 0
   inputs: ER_stress (activates)
- IP3R in phase with VDAC: level 1 if IP3R; otherwise 0
   inputs: IP3R (activates)
- Mitochondrial_overcharge: level 1 if IP3R_VDAC; otherwise 0
   inputs: IP3R in phase with VDAC (activates)
- mRNA_CHOP: level 1 if ATF4; otherwise 0
   inputs: ATF4 (activates)
- CHOP: level 1 if mRNA_CHOP; otherwise 0
   inputs: mRNA_CHOP (activates)
- mRNA_BCL2: level 1 if not CHOP; otherwise 0
   inputs: CHOP (inhibits)
- mRNA_BCL2L11: level 1 if CHOP; otherwise 0
   inputs: CHOP (activates), p53_nuclear (activates)
- CHOP_sustained: level 1 if CHOP; otherwise 0
   inputs: CHOP (activates)
- ROMO1: level 1 if mRNA_ROMO1; otherwise 0
   inputs: mRNA_ROMO1 (activates)
- mRNA_ROMO1: level 1 if not Growth_factor; otherwise 0
   inputs: Growth_factor (inhibits)
- mRNA_ATF4: level 1 if EIF2AK3; otherwise 0
   inputs: PERK (activates)
- ATF4: level 1 if mRNA_ATF4; otherwise 0
   inputs: mRNA_ATF4 (activates)
- mRNA_SP1: level 1 if H2O2; otherwise 0
   inputs: H2O2 (activates)
- SP1_sustained: level 1 if SP1; otherwise 0
   inputs: SP1 (activates)